A compound

Properties:
Formula: C3H7NO2S
Exact mass: 121.0198
Mol weight: 121.16

Reactions:
L-Cysteine <=> this compound (R00903, EC 5.1.1.10)
this compound + H2O <=> Hydrogen sulfide + Ammonia + Pyruvate (R01874, EC 4.4.1.15)

Pathways:
Cysteine and methionine metabolism (map00270)
D-Amino acid metabolism (map00470)
Metabolic pathways (map01100)

Classification:
Compounds with biological roles > Peptides > Amino acids > Other amino acids

This compound is D-Cysteine.
KEGG compound C00793
Also called: D-Amino-3-mercaptopropionic acid

Cross-references:
CAS: 921-01-7
PubChem: 4051
KNApSAcK: C00007323
PDB-CCD: DCY[PDBj]
NIKKAJI: J9.202I
